EC 4.1.2.10: (R)-mandelonitrile lyase (BRENDA) (part 4 of 5)
Reaction: (R)-mandelonitrile = cyanide + benzaldehyde

Protein in Prunus armeniaca: studied in [Lin 1999, Asif 2017a, Asif 2017b]
Substrates and products in Prunus armeniaca: cyanide + 1-phenylethanone <=> (2R)-2-hydroxy-2-phenylpropanenitrile [Lin 1999]; cyanide + 4-methoxybenzaldehyde <=> (2R)-hydroxy(4-methoxyphenyl)ethanenitrile [Lin 1999]; cyanide + benzaldehyde <=> (R)-mandelonitrile (product: more than 99% enantiomeric excess) [Lin 1999]; cyanide + furan-2-carbaldehyde <=> (2R)-furan-2-yl(hydroxy)ethanenitrile [Lin 1999]; cyanide + hexan-2-one <=> (2R)-2-hydroxy-2-methylhexanenitrile [Lin 1999]; (R)-mandelonitrile <=> cyanide + benzaldehyde [Asif 2017a]; cyanide + benzaldehyde <=> (R)-mandelonitrile (synthesis of mandelonitrile is carried out with 89% molar conversion with 96% enantionmeric excess for R-mandelonitrile) [Asif 2017a]; cyanide + benzaldehyde <=> (R)-mandelonitrile (the enzyme catalyses synthesis of (R)-mandelonitrile in methyl-tbutyl ether/citrate buffer biphasic system with more than 99% enantiomeric excess) [Asif 2017b]
Cofactors in Prunus armeniaca: FAD (FAD containing enzyme) [Asif 2017a]
Inhibitors (-) in Prunus armeniaca: Ca2+ (10 mM, 1% inhibition) [Asif 2017a]; Cd2+ (10 mM, 3% inhibition) [Asif 2017a]; Co2+ (10 mM, 22% inhibition) [Asif 2017a]; Cs2+ (10 mM, 11% inhibition) [Asif 2017a]; Cu2+ (10 mM, 21% inhibition) [Asif 2017a]; Fe2+ (10 mM, 29% inhibition) [Asif 2017a]; Fe3+ (10 mM, 22% inhibition) [Asif 2017a]; Hg2+ (10 mM, complete inhibition; 10 mM, % inhibition) [Asif 2017a]; Mg2+ (10 mM, 10% inhibition) [Asif 2017a]; Mn2+ (10 mM, 17% inhibition) [Asif 2017a]; Pb2+ (10 mM, 37% inhibition) [Asif 2017a]; Sr2+ (10 mM, 15% inhibition) [Asif 2017a]; W6+ (10 mM, 5% inhibition) [Asif 2017a]; Zn2+ (10 mM, 2% inhibition) [Asif 2017a]
KM in Prunus armeniaca: 3.76 mM for (R)-mandelonitrile (pH 5.0, 25°C) [Asif 2017a]; 16.1 mM for benzaldehyde (pH 5.0, 25°C) [Asif 2017a]
kcat in Prunus armeniaca: 43.3 s-1 for benzaldehyde (pH 5.0, 25°C) [Asif 2017a]; 1130.4 s-1 for (R)-mandelonitrile (pH 5.0, 25°C) [Asif 2017a]
kcat/KM in Prunus armeniaca: 2.7 mM-1 s-1 for benzaldehyde (pH 5.0, 25°C) [Asif 2017a]; 300.6 mM-1 s-1 for (R)-mandelonitrile (pH 5.0, 25°C) [Asif 2017a]
Specific activity in Prunus armeniaca: 141 µmol/min/mg (pH 5.0, 25°C) [Asif 2017a]
Source tissue in Prunus armeniaca: kernel [Asif 2017a]; seed [Asif 2017a]
Subunits in Prunus armeniaca: x * 40000 + x * 37000, SDS-PAGE [Asif 2017a]
Molecular weight in Prunus armeniaca: 360000 Da (gel filtration, native-PAGE) [Asif 2017a]
pH optimum in Prunus armeniaca: 4.75-5 (the enzyme shows maximum activity in 0.1 M sodium-citrate buffer having pH 4.75 at 25°C) [Asif 2017a]; 4 [Asif 2017b]
Temperature optimum in Prunus armeniaca: 25 °C [Asif 2017a]; 15 °C [Asif 2017b]
Temperature range in Prunus armeniaca: 20-50 °C (20°C: about 55% of maximal activity, 50°C: about 25% of maximal activity) [Asif 2017a]
Thermal stability in Prunus armeniaca: 4 °C (the enzyme does not show any significant loss of activity at 4°C, hence it has good potential for industrial application) [Asif 2017a]; 25 °C (t1/2: 216 h) [Asif 2017a]; 30 °C (t1/2: 141 h) [Asif 2017a]; 50 °C (t1/2: 8.1 h) [Asif 2017a]; 60 °C (t1/2: 2.5 h) [Asif 2017a]; 70 °C (t1/2: 0.77 h) [Asif 2017a]
Application in Prunus armeniaca: synthesis (optically active cyanohydrins are expedient starting materials for preparation of alpha-hydroxyketones, alpha-hydroxy acids, beta-aminoalcohols, aminonitriles and aziridines) [Lin 1999]; agriculture (the enzyme has very high potential for synthesis of cyanohydrins and can be used for the production of enantiopure cyanohydrins. Cyanohydrins are important intermediates in the production of pharmaceuticals and agrochemicals) [Asif 2017a]; pharmacology (the enzyme has very high potential for synthesis of cyanohydrins and can be used for the production of enantiopure cyanohydrins. Cyanohydrins are important intermediates in the production of pharmaceuticals and agrochemicals) [Asif 2017a]; synthesis (the enzyme has very high potential for synthesis of cyanohydrins and can be used for the production of enantiopure cyanohydrins. Cyanohydrins are important intermediates in the production of pharmaceuticals and agrochemicals) [Asif 2017a]; agriculture (hydroxynitrile lyases are involved in the synthesis of enantiomerically pure cyanohydrins which are important intermediates in the production of pharmaceuticals and agrochemicals. The enzyme synthesizes (R)-mandelonitrile in both, batch reaction and fed-batch reaction and can be effectively used in the synthesis of (R)-mandelonitrile) [Asif 2017b]; pharmacology (hydroxynitrile lyases are involved in the synthesis of enantiomerically pure cyanohydrins which are important intermediates in the production of pharmaceuticals and agrochemicals. The enzyme synthesizes (R)-mandelonitrile in both, batch reaction and fed-batch reaction and can be effectively used in the synthesis of (R)-mandelonitrile) [Asif 2017b]; synthesis (hydroxynitrile lyases are involved in the synthesis of enantiomerically pure cyanohydrins which are important intermediates in the production of pharmaceuticals and agrochemicals. The enzyme synthesizes (R)-mandelonitrile in both, batch reaction and fed-batch reaction and can be effectively used in the synthesis of (R)-mandelonitrile) [Asif 2017b]
Names used in Prunus armeniaca: (R)-Oxynitrilase [Lin 1999]; hydroynitrile lyase [Lin 1999]; ParsHNL [Asif 2017a, Asif 2017b]

Protein in Chamberlinius hualienensis: A0A0H5BR52 [Dadashipour 2015]
Substrates and products in Chamberlinius hualienensis: cyanide + 2,4-dimethylbenzaldehyde -> (R)-2-hydroxy-2-(2,4-dimethylphenyl)acetonitrile [Dadashipour 2015]; cyanide + 2-thiophenecarboxaldehyde -> ? [Dadashipour 2015]; cyanide + 3-methoxybenzaldehyde -> (2R)-(3-methoxyphenyl)(hydroxy)ethanenitrile [Dadashipour 2015]; cyanide + 3-methylbenzaldehyde -> (2R)-(3-methylphenyl)(hydroxy)ethanenitrile [Dadashipour 2015]; cyanide + 4-biphenylcarboxaldehyde -> ? [Dadashipour 2015]; cyanide + 4-bromobenzaldehyde -> (2R)-(4-bromophenyl)(hydroxy)ethanenitrile [Dadashipour 2015]; cyanide + 4-methoxybenzaldehyde -> (2R)-(4-methoxyphenyl)(hydroxy)ethanenitrile [Dadashipour 2015]; cyanide + 4-methylbenzaldehyde -> (2R)-(4-methylphenyl)(hydroxy)ethanenitrile [Dadashipour 2015]; cyanide + benzaldehyde -> (R)-mandelonitrile (the enzyme catalyzes the synthesis of (R)-mandelonitrile from benzaldehyde with a 99% enantiomeric excess) [Dadashipour 2015]
KM in Chamberlinius hualienensis: 1.3 mM for 2,4-dimethylbenzaldehyde (pH 4.2, 22°C) [Dadashipour 2015]; 3 mM for benzaldehyde (pH 4.2, 22°C) [Dadashipour 2015]; 5.4 mM for 4-methylbenzaldehyde (pH 4.2, 22°C) [Dadashipour 2015]; 7.5 mM for 4-methoxybenzaldehyde (pH 4.2, 22°C) [Dadashipour 2015]; 7.7 mM for 3-Methoxybenzaldehyde (pH 4.2, 22°C) [Dadashipour 2015]; 10 mM for 4-bromobenzaldehyde (pH 4.2, 22°C) [Dadashipour 2015]; 10.3 mM for 4-biphenylcarboxaldehyde (pH 4.2, 22°C) [Dadashipour 2015]; 10.5 mM for 3-methylbenzaldehyde (pH 4.2, 22°C) [Dadashipour 2015]; 18 mM for 2-thiophenecarboxaldehyde (pH 4.2, 22°C) [Dadashipour 2015]
kcat in Chamberlinius hualienensis: 49 s-1 for 4-biphenylcarboxaldehyde (pH 4.2, 22°C) [Dadashipour 2015]; 300 s-1 for 2,4-dimethylbenzaldehyde (pH 4.2, 22°C) [Dadashipour 2015]; 1490 s-1 for 2-thiophenecarboxaldehyde (pH 4.2, 22°C) [Dadashipour 2015]; 1680 s-1 for 3-Methoxybenzaldehyde (pH 4.2, 22°C) [Dadashipour 2015]; 3390 s-1 for benzaldehyde (pH 4.2, 22°C) [Dadashipour 2015]; 3480 s-1 for 4-methoxybenzaldehyde (pH 4.2, 22°C) [Dadashipour 2015]; 5520 s-1 for 4-methylbenzaldehyde (pH 4.2, 22°C) [Dadashipour 2015]; 6890 s-1 for 3-methylbenzaldehyde (pH 4.2, 22°C) [Dadashipour 2015]; 8610 s-1 for 4-bromobenzaldehyde (pH 4.2, 22°C) [Dadashipour 2015]
kcat/KM in Chamberlinius hualienensis: 4.7 mM-1 s-1 for 4-biphenylcarboxaldehyde (pH 4.2, 22°C) [Dadashipour 2015]; 83 mM-1 s-1 for 2-thiophenecarboxaldehyde (pH 4.2, 22°C) [Dadashipour 2015]; 220 mM-1 s-1 for 3-Methoxybenzaldehyde (pH 4.2, 22°C) [Dadashipour 2015]; 230 mM-1 s-1 for 2,4-dimethylbenzaldehyde (pH 4.2, 22°C) [Dadashipour 2015]; 460 mM-1 s-1 for 4-methoxybenzaldehyde (pH 4.2, 22°C) [Dadashipour 2015]; 660 mM-1 s-1 for 3-methylbenzaldehyde (pH 4.2, 22°C) [Dadashipour 2015]; 860 mM-1 s-1 for 4-bromobenzaldehyde (pH 4.2, 22°C) [Dadashipour 2015]; 1000 mM-1 s-1 for 4-methylbenzaldehyde (pH 4.2, 22°C) [Dadashipour 2015]; 1100 mM-1 s-1 for benzaldehyde (pH 4.2, 22°C) [Dadashipour 2015]
Specific activity in Chamberlinius hualienensis: 7420 µmol/min/mg (pH 4.2, 22°C) [Dadashipour 2015]
Post-translational modification in Chamberlinius hualienensis: glycoprotein [Dadashipour 2015]
Subunits in Chamberlinius hualienensis: homodimer (2 * 25000, SDS-PAGE) [Dadashipour 2015]
Molecular weight in Chamberlinius hualienensis: 47300 Da (gel filtration) [Dadashipour 2015]
pH optimum in Chamberlinius hualienensis: 4.8 [Dadashipour 2015]
pH range in Chamberlinius hualienensis: 4.3-5.3 (pH 4.3: about 45% of maximal activity, pH 5.3: about 50% of maximal activity) [Dadashipour 2015]
Temperature optimum in Chamberlinius hualienensis: 35 °C [Dadashipour 2015]
Temperature range in Chamberlinius hualienensis: 20-50 °C (20°C: about 35% of maximal activity, 50°C: about 60% of maximal activity) [Dadashipour 2015]
pI in Chamberlinius hualienensis: 4.97 (calculated from sequence) [Dadashipour 2015]
pH stability in Chamberlinius hualienensis: 2.6 (1 h, about % loss of activity) [Dadashipour 2015]; 5.5 (1 h, about 20% loss of activity) [Dadashipour 2015]; 8-10 (1 h, no loss of activity) [Dadashipour 2015]
Thermal stability in Chamberlinius hualienensis: 15-40 °C (1 h, no loss of activity) [Dadashipour 2015]; 65 °C (1 h, 10% loss of activity) [Dadashipour 2015]; 70 °C (1 h, 40% loss of activity) [Dadashipour 2015]; 75 °C (1 h, complete loss of activity) [Dadashipour 2015]
Application in Chamberlinius hualienensis: synthesis (the high specific activity toward benzaldehyde along with wide temperature, pH stabilities and high enantioselectivity in the synthesis of various cyanohydrins make this enzyme suitable as an industrial biocatalyst) [Dadashipour 2015]

Protein in Davallia tyermanii: studied in [Lanfranchi 2018]; A0A1C9V3R0, A0A1C9V3R4, A0A1C9V3R6, A0A1C9V3S9 (A0A1C9V3R0: hydroxynitrile lyase isoform 2; A0A1C9V3R4: hydroxynitrile lyase isoform 3; A0A1C9V3R6: hydroxynitrile lyase isoform 4; A0A1C9V3S9: hydroxynitrile lyase isoform 1) [Lanfranchi 2017]
Substrates and products in Davallia tyermanii: (R)-mandelonitrile <=> cyanide + benzaldehyde [Lanfranchi 2018, Lanfranchi 2017]; cyanide + benzaldehyde <=> (R)-mandelonitrile [Lanfranchi 2018, Lanfranchi 2017]; cyanide + hydroxypivaldehyde <=> (R)-hydroxypivaldehyde cyanohydrin (crosslinked enzyme aggregates catalyze synthesis of (R)-hydroxypivaldehyde cyanohydrin under reaction conditions that immediately inactivated non-immobilized enzyme) [Lanfranchi 2018]; cyanide + 1-phenylethanone -> 2-hydroxy-2-phenylpropanenitrile [Lanfranchi 2017]; cyanide + 2-chlorobenzaldehyde -> (2R)-2-(2-chlorophenyl)-2-hydroxyacetonitrile [Lanfranchi 2017]; cyanide + 3-phenylprop-2-enal -> (2R)-2-hydroxy-4-phenylbut-3-enenitrile [Lanfranchi 2017]; cyanide + 3-phenylpropanal -> (2R)-2-hydroxy-4-phenylbutanenitrile [Lanfranchi 2017]; cyanide + furan-2-carbaldehyde -> (2S)-furan-2-yl-hydroxyacetonitrile [Lanfranchi 2017]
KM in Davallia tyermanii: 0.3 mM for (R)-mandelonitrile (pH 5.0, temperature not specified in the publication, enzyme form DtHNL1) [Lanfranchi 2017]; 0.45 mM for (R)-mandelonitrile (pH 5.0, temperature not specified in the publication, enzyme form DtHNL2) [Lanfranchi 2017]; 0.63 mM for (R)-mandelonitrile (pH 5.0, temperature not specified in the publication, enzyme form DtHNL4) [Lanfranchi 2017]; 0.75 mM for (R)-mandelonitrile (pH 5.0, temperature not specified in the publication, enzyme form DtHNL3) [Lanfranchi 2017]; 14 mM for benzaldehyde (pH 4.0, 10°C, enzyme form DtHNL1) [Lanfranchi 2017]
kcat in Davallia tyermanii: 144 s-1 for (R)-mandelonitrile (pH 5.0, temperature not specified in the publication, enzyme form DtHNL1) [Lanfranchi 2017]; 156 s-1 for (R)-mandelonitrile (pH 5.0, temperature not specified in the publication, enzyme form DtHNL2) [Lanfranchi 2017]; 272 s-1 for (R)-mandelonitrile (pH 5.0, temperature not specified in the publication, enzyme form DtHNL4) [Lanfranchi 2017]; 356 s-1 for (R)-mandelonitrile (pH 5.0, temperature not specified in the publication, enzyme form DtHNL3) [Lanfranchi 2017]
kcat/KM in Davallia tyermanii: 5 mM-1 s-1 for (R)-mandelonitrile (pH 5.0, temperature not specified in the publication, enzyme form DtHNL1) [Lanfranchi 2017]
Function in Davallia tyermanii: metabolism (the enzyme is involved in the cyanogenic pathway, a widespread defense mechanism against herbivores and pathogens. Plants produce cyanogenic glycosides e.g. prunasin or amygdalin, store these compounds in different tissues, and enzymatically degrade them upon tissue disruption, in order to finally release toxic hydrogen cyanide) [Lanfranchi 2017]; physiological function (the enzyme is involved in the cyanogenic pathway, a widespread defense mechanism against herbivores and pathogens. Plants produce cyanogenic glycosides e.g. prunasin or amygdalin, store these compounds in different tissues, and enzymatically degrade them upon tissue disruption, in order to finally release toxic hydrogen cyanide) [Lanfranchi 2017]
Subunits in Davallia tyermanii: x * 20000, SDS-PAGE [Lanfranchi 2018]
Molecular weight in Davallia tyermanii: 20000 Da (SDS-PAGE) [Lanfranchi 2018]
pH optimum in Davallia tyermanii: 5 [Lanfranchi 2017]
pH range in Davallia tyermanii: 2.5-4 (active at pH 2.5, about 80% of maximal activity at pH 4.0) [Lanfranchi 2017]; 2.5-4 (active at pH 2.5, about 80% of maximal activity at pH 4.0<) [Lanfranchi 2017]
Temperature optimum in Davallia tyermanii: 35 °C (enzyme form DtHNL2) [Lanfranchi 2017]; 35 °C (enzyme form DtHNL4) [Lanfranchi 2017]; 40 °C (enzyme form DtHNL1) [Lanfranchi 2017]; 40 °C (enzyme form DtHNL3) [Lanfranchi 2017]
pH stability in Davallia tyermanii: 2.5 (8°C, 72 h, more than 50% of activity is retained) [Lanfranchi 2017]; 2.5 (8°C, 72 h, more than 50% of activity retained) [Lanfranchi 2017]; 2.5 (8°C, 72 h, more than 50% of activity retains) [Lanfranchi 2017]; 4 (8°C, 72 h, more than 50% of activity is retained) [Lanfranchi 2017]; 4 (8°C, 72 h, more than 50% of activity retained) [Lanfranchi 2017]; 4 (8°C, 72 h, more than 50% of activity retains) [Lanfranchi 2017]; 5 (8°C, 72 h, more than 65% of activity is retained) [Lanfranchi 2017]; 5 (8°C, 72 h, more than 65% of activity retained) [Lanfranchi 2017]; 5 (8°C, 72 h, more than 65% of activity retains) [Lanfranchi 2017]
Stability in Davallia tyermanii: crosslinked enzyme aggregates result in significant enhancement of the biocatalyst stability under acidic conditions (activity is retained after 168 h at pH 2.4) [Lanfranchi 2018]
Crystal structure in Davallia tyermanii: sitting drop vapor-diffusion method [Lanfranchi 2017]
Cloning in Davallia tyermanii: expression in Escherichia coli. Recombinant production of DtHNL1 in Komagataella phaffii under control of the strong and tightly regulated AOX1 promoter. Two different shuttle vectors are used, pPpT4_S and pPpB1, to obtain strains with optimal gene copy numbers for efficient heterologous expression [Lanfranchi 2018]
Application in Davallia tyermanii: synthesis (the enzyme may find application as a biocatalyst for the synthesis of enantiomerically pure cyanohydrins. DtHNL1-CLEA preparation results in a more robust biocatalyst under acidic conditions, which is an interesting feature for the efficient production of enantiomerically pure cyanohydrins) [Lanfranchi 2018]
Names used in Davallia tyermanii: DtHNL1 [Lanfranchi 2018]

Protein in Prunus pedunculata: studied in [Yao 2018]
Substrates and products in Prunus pedunculata: (R)-mandelonitrile <=> cyanide + benzaldehyde [Yao 2018]; cyanide + 3-phenoxybenzaldehyde -> (R)-2-hydroxy-2-(3-phenoxy-phenyl)-acetonitrile (synthesis of (R)-2-hydroxy-2-(3-phenoxyphenyl)-acetonitrile with 93% enantiomeric excess) [Yao 2018]; cyanide + benzaldehyde <=> (R)-mandelonitrile (synthesis of (R)-mandelonitrile with 94% enantiomeric excess) [Yao 2018]
Inhibitors (-) in Prunus pedunculata: Ag+ (50 mM, 43% loss of activity) [Yao 2018]; Al3+ (50 mM, 26% loss of activity) [Yao 2018]; Ba2+ (50 mM, 6% loss of activity) [Yao 2018]; Cd2+ (50 mM, 27% loss of activity) [Yao 2018]; Cu2+ (50 mM, 23% loss of activity) [Yao 2018]; Fe2+ (50 mM, 6% loss of activity) [Yao 2018]; Fe3+ (50 mM, 4% loss of activity) [Yao 2018]; Hg2+ (50 mM, 54% loss of activity) [Yao 2018]; K+ (50 mM, 11% loss of activity) [Yao 2018]; Mg2+ (50 mM, 32% loss of activity) [Yao 2018]; Mn4+ (50 mM, 39% loss of activity) [Yao 2018]; Pb2+ (50 mM, 16% loss of activity) [Yao 2018]; Sn2+ (50 mM, 14% loss of activity) [Yao 2018]; Sr2+ (50 mM, 13% loss of activity) [Yao 2018]
KM in Prunus pedunculata: 0.5 mM for (R)-mandelonitrile (pH 5.5, 50°C) [Yao 2018]
kcat in Prunus pedunculata: 676.5 s-1 for (R)-mandelonitrile (pH 5.5, 50°C) [Yao 2018]
kcat/KM in Prunus pedunculata: 1353 mM-1 s-1 for (R)-mandelonitrile (pH 5.5, 50°C) [Yao 2018]
Specific activity in Prunus pedunculata: 661 µmol/min/mg (pH 5.5, 50°C) [Yao 2018]
Subunits in Prunus pedunculata: monomer [Yao 2018]
Molecular weight in Prunus pedunculata: 61000 Da (MALDI-TOF mass spectrometry) [Yao 2018]
pH optimum in Prunus pedunculata: 6 [Yao 2018]
pH range in Prunus pedunculata: 4-8 (4.0 pH: about 60% of maximal activity, pH 8.0: about 50% of maximal activity) [Yao 2018]
Temperature optimum in Prunus pedunculata: 50 °C [Yao 2018]
Temperature range in Prunus pedunculata: 10-70 °C (10°C: about 70% of maximal activity, 70°C: about 60% of maximal activity) [Yao 2018]
pH stability in Prunus pedunculata: 4.5 (1 h, complete loss of activity) [Yao 2018]; 5 (1 h, 25% loss of activity) [Yao 2018]; 6-12 (1 h, enzyme is stable) [Yao 2018]
Thermal stability in Prunus pedunculata: 60 °C (1 h, stable up to) [Yao 2018]; 70 °C (1 h, 30% loss of activity) [Yao 2018]; 80 °C (1 h, 70% loss of activity) [Yao 2018]; 90 °C (1 h, 85% loss of activity) [Yao 2018]; 100 °C (1 h, complete loss of activity) [Yao 2018]
Application in Prunus pedunculata: synthesis (Amygdalus pedunculata hydroxynitrile lyase is an excellent biocatalyst and has very high potential for synthesis of enantiopure cyanohydrins) [Yao 2018]
Names used in Prunus pedunculata: APHNL [Yao 2018]

Protein in Prunus turcomanica: studied in [Alagöz 2014]; Lincz. [Alagoz 2014]
Substrates and products in Prunus turcomanica: (R)-mandelonitrile -> cyanide + benzaldehyde [Alagöz 2014]; cyanide + 2-chlorobenzaldehyde -> (R)-2-chloromandelonitrile [Alagöz 2014]; cyanide + 3,4-dihydroxybenzaldehyde -> (R)-3,4-dihydroxymandelonitrile [Alagöz 2014]; cyanide + 4-phenylbutan-2-one -> 2-hydroxy-4-phenylbutyronitrile [Alagöz 2014]; cyanide + benzaldehyde -> (R)-mandelonitrile [Alagöz 2014]; (R)-mandelonitrile <=> cyanide + benzaldehyde [Alagoz 2014]; cyanide + 2-chlorobenzaldehyde <=> (R)-2-chloromandelonitrile [Alagoz 2014]; cyanide + 3,4-dihydroxybenzaldehyde <=> (R)-3,4-dihydroxymandelonitrile [Alagoz 2014]; cyanide + 3-phenylpropionaldehyde <=> (R)-2-hydroxy-4-phenyl butyronitrile [Alagoz 2014]; cyanide + benzaldehyde <=> (R)-mandelonitrile [Alagoz 2014]
KM in Prunus turcomanica: 0.38 mM for (R)-mandelonitrile (native protein, pH 5.5, 25°C) [Alagöz 2014]; 0.95 mM for (R)-mandelonitrile (enzyme immobilized onto Eupergit C250 L, pH 5.5, 25°C) [Alagöz 2014]; 1-4 mM for benzaldehyde (native protein, pH 5.5, 25°C) [Alagöz 2014]; 1.3 mM for (R)-mandelonitrile (enzyme immobilized onto Eupergit CM, pH 5.5, 25°C) [Alagöz 2014]; 38 mM for benzaldehyde (enzyme immobilized onto Eupergit C250 L, pH 5.5, 25°C) [Alagöz 2014]; 41 mM for benzaldehyde (enzyme immobilized onto Eupergit CM, pH 5.5, 25°C) [Alagöz 2014]
Source tissue in Prunus turcomanica: seed [Alagöz 2014, Alagoz 2014]
Subunits in Prunus turcomanica: tetramer (4 * 25000, SDS-PAGE) [Alagöz 2014]; homotetramer (4 * 25000, SDS-PAGE) [Alagoz 2014]
Molecular weight in Prunus turcomanica: 25000 Da (4 * 25000, SDS-PAGE) [Alagöz 2014]; 100000 Da (gel filtration) [Alagöz 2014]; 100000 Da (HPLC) [Alagoz 2014]
pH optimum in Prunus turcomanica: 4 (carboligation reaction) [Alagöz 2014]; 5.5 (mandelonitrile cleavage reaction, enzyme immobilized onto Eupergit CM and Eupergit C 250 L supports) [Alagöz 2014]; 6 (mandelonitrile cleavage reaction, native enzyme) [Alagöz 2014]; 5.5 (enzyme immobilized onto Eupergit CM and Eupergit C 250 L supports) [Alagoz 2014]; 6 (soluble enzyme) [Alagoz 2014]
Temperature optimum in Prunus turcomanica: 5 °C (carboligation reaction) [Alagöz 2014]; 25 °C (mandelonitrile cleavage reaction) [Alagöz 2014]; 25 °C (soluble enzyme and enzyme immobilized onto Eupergit CM and Eupergit C 250 L supports) [Alagoz 2014]
Thermal stability in Prunus turcomanica: 22 °C (the relative activity of free enzyme decreases rapidly and depletes at the end of 15 days storage time while the immobilized hydroxynitrile lyases are very active at the same conditions with retained initial activities of 67% and 83% for hydroxynitrile lyase immobilized onto Eupergit CM and hydroxynitrile lyase immobilized onto Eupergit C 250 L, respectively. At the end of 30 days storage time, the corresponding retained activities are 48% and 71% for hydroxynitrile lyase immobilized onto Eupergit CM and hydroxynitrile lyase immobilized onto Eupergit C 250 L) [Alagoz 2014]
Stability in Prunus turcomanica: the immobilized enzyme preparations (immobilized onto Eupergit CM and Eupergit C 250 L supports) are successfully reused 10times without loss of activity and enantioselectivity [Alagoz 2014]
Names used in Prunus turcomanica: (R)-hydroxynitrile lyase [Alagoz 2014]

Protein in Nandina domestica: studied in [Isobe 2018]
Substrates and products in Nandina domestica: (R)-mandelonitrile <=> cyanide + benzaldehyde [Isobe 2018]; cyanide + 2,4-dimethylbenzaldehyde -> (R)-2-hydroxy-2-(2,4-dimethylphenyl)acetonitrile [Isobe 2018]; cyanide + 2-methoxybenzaldehyde -> (R)-2-hydroxy-2-(2-methoxyphenyl)acetonitrile [Isobe 2018]; cyanide + 2-methylbenzaldehyde -> (R)-2-hydroxy-2-(2-methylphenyl)acetonitrile [Isobe 2018]; cyanide + 4-methoxybenzaldehyde -> (2R)-(4-methoxyphenyl)(hydroxy)ethanenitrile [Isobe 2018]; cyanide + 4-methylbenzaldehyde -> (2R)-(4-methylphenyl)(hydroxy)ethanenitrile [Isobe 2018]; cyanide + benzaldehyde -> (R)-mandelonitrile [Isobe 2018]; the enzyme activity toward 2-methylbenzaldehyde, 2,4-dimethylbenzaldehyde and 3-methoxybenzaldehyde is very low [Isobe 2018]
Metals and ions in Nandina domestica: Cu2+ (strong inhibition, hydroxynitrile lyase L) [Isobe 2018]
KM in Nandina domestica: 12.5 mM for benzaldehyde (pH 4.0, 25°C, hydroxynitrile lyase L) [Isobe 2018]; 19.6 mM for cyanide (pH 4.0, 25°C, hydroxynitrile lyase L) [Isobe 2018]
Source tissue in Nandina domestica: leaf (the specific activity of young leaves is significantly higher than that of mature leaves) [Isobe 2018]
Molecular weight in Nandina domestica: 24900 Da (SDS-PAGE, hydroxynitrile lyase S) [Isobe 2018]; 28000 Da (SDS-PAGE, hydroxynitrile lyase L) [Isobe 2018]; 46000-47000 Da (gel filtration, hydroxynitrile lyase S, hydroxynitrile lyase L) [Isobe 2018]
pH optimum in Nandina domestica: 4 (synthesis of (R)-mandelonitrile) [Isobe 2018]; 6 (degradation of (R)-mandelonitrile) [Isobe 2018]
pH range in Nandina domestica: 3.5-4.5 (pH 3.5: about 70% of maximal activity, pH 4.5: about 75% of maximal activity, synthesis of (R)-mandelonitrile) [Isobe 2018]; 5-6.5 (pH 5.0: about 70% of maximal activity, pH 6.5: about 50% of maximal activity, degradation of (R)-mandelonitrile) [Isobe 2018]
Temperature optimum in Nandina domestica: 15 °C (synthesis of (R)-mandelonitrile) [Isobe 2018]
Temperature range in Nandina domestica: 5-40 °C (5°C: about 80% of maximal activity, 40°C: about 50% of maximal activity, synthesis of (R)-mandelonitrile) [Isobe 2018]
pH stability in Nandina domestica: 3.5-8 (30°C, 30 min, stable) [Isobe 2018]
Thermal stability in Nandina domestica: 55 °C (30 min, pH 6.0, without substrate, more than 80% of the original activity is retained) [Isobe 2018]
Stability in Nandina domestica: the enzyme is stable without the substrate but is remarkably unstable upon incubation with benzaldehyde and KCN [Isobe 2018]
Cloning in Nandina domestica: expression in Escherichia coli [Isobe 2018]
Names used in Nandina domestica: NdHNL [Isobe 2018]

Protein in Phlebodium aureum: studied in [Wajant 1995]
Substrates and products in Phlebodium aureum: cyanide + benzaldehyde -> (R)-mandelonitrile (product: 82% yield, 99% enantiomeric excess) [Wajant 1995]; cyanide + butanal -> (2R)-2-hydroxypentanenitrile (product: 42% yield, 55% enantiomeric excess) [Wajant 1995]; cyanide + pentan-2-one -> (2R)-2-hydroxy-2-methylpentanenitrile (product: 17% yield) [Wajant 1995]; cyanide + thiophene-2-carbaldehyde -> (2R)-hydroxy(thiophen-2-yl)ethanenitrile (product: 87% yield, 99% enentiomeric excess) [Wajant 1995]; aliphatic carbonyls are poorly converted [Wajant 1995]
Cofactors in Phlebodium aureum: not a flavoprotein [Wajant 1995]
Inhibitors (-) in Phlebodium aureum: diethyl dicarbonate (0.5 mM, 60% inhibition) [Wajant 1995]; the enzyme is not inhibited by sulfhydryl- or hydroxyl-modifying reagents [Wajant 1995]
KM in Phlebodium aureum: 0.83 mM for benzaldehyde (pH 5.3) [Wajant 1995]
Subunits in Phlebodium aureum: multimer (x * 20000, SDS-PAGE) [Wajant 1995]
Molecular weight in Phlebodium aureum: 20000 Da (x * 20000, SDS-PAGE) [Wajant 1995]; 168000 Da (isoenzyme A and C, gel filtration) [Wajant 1995]
pH optimum in Phlebodium aureum: 3.5-7 (because of the base-catalyzed decomposition of mandelonitrile, pH dependence is only determined below pH 7.5. Activity increases from pH 3.5 to 6.2 and levels off between pH 6.2 and 7 for both isoforms) [Wajant 1995]
Temperature optimum in Phlebodium aureum: 35-40 °C [Wajant 1995]
Names used in Phlebodium aureum: (R)-Mandelonitrile lyase [Wajant 1995]; PhaMDL [Wajant 1995]

Protein in Prunus pseudoarmeniaca: studied in [Tuekel 2010]
Substrates and products in Prunus pseudoarmeniaca: (R)-mandelonitrile <=> cyanide + benzaldehyde [Tuekel 2010]; cyanide + benzaldehyde <=> (R)-mandelonitrile [Tuekel 2010]
KM in Prunus pseudoarmeniaca: 1.03 mM for (R)-mandelonitrile (enzyme immobilized onto Eupergit C 250L, in 50 mM citrate buffer, pH 6.0, 25°C) [Tuekel 2010]; 1.6 mM for (R)-mandelonitrile (enzyme immobilized onto Eupergit C, in 50 mM citrate buffer, pH 6.0, 25°C) [Tuekel 2010]; 2.23 mM for (R)-mandelonitrile (free enzyme, in 50 mM citrate buffer, pH 6.0, 25°C) [Tuekel 2010]
Source tissue in Prunus pseudoarmeniaca: seed [Tuekel 2010]
pH optimum in Prunus pseudoarmeniaca: 6 (optimum pH for free and immobilized enzyme) [Tuekel 2010]
Temperature optimum in Prunus pseudoarmeniaca: 25 °C (free and immobilized enzyme) [Tuekel 2010]
Temperature range in Prunus pseudoarmeniaca: 50 °C (free enzyme retains about 57% of its maximum activity at 50°C whereas immobilized enzymes onto Eupergit C and Eupergit C 250 L retain about 75 and 82% of their maximum activities, respectively, at 50°C) [Tuekel 2010]
pH stability in Prunus pseudoarmeniaca: 4 (increasing the pH value above 4.0, the yield and ee are dramatically decreased due to the spontaneous chemical decomposition of the product) [Tuekel 2010]
Thermal stability in Prunus pseudoarmeniaca: 5-20 °C (free and immobilized enzyme preparations show optimal carboligation activity at 5°C. As the temperature is increased from 5 to 20°C, the yields decrease, however enantiomeric excess values (99%) unchange) [Tuekel 2010]; 25-50 °C (the half lives of free enzyme at 25 and 50°C are 49.9 and 30.5 h, respectively and these correspondingly are 96.3 and 43.6 h for immobilized enzyme onto Eupergit C, and 138.6 and 50.2 h for immobilized enzyme onto Eupergit C 250 L) [Tuekel 2010]
Stability in Prunus pseudoarmeniaca: both of immobilized enzymes (Eupergit C and Eupergit C250L) are used repeatedly 20times and the residual activities are about 97% of their initial activities [Tuekel 2010]
Purification in Prunus pseudoarmeniaca: ammonium sulfate precipitation [Tuekel 2010]
Names used in Prunus pseudoarmeniaca: (R)-hydroxynitrile lyase [Tuekel 2010]

Protein in Granulicella tundricola: AciX9_0562 (E8WYN5) [Hajnal 2013]
Substrates and products in Granulicella tundricola: (R)-mandelonitrile <=> cyanide + benzaldehyde [Hajnal 2013]; cyanide + benzaldehyde <=> (R)-mandelonitrile (product: 90% enantiomeric excess at 80% conversion using 0.5 M benzaldehyde in a biphasic reaction system with methyl tertiary butyl ether) [Hajnal 2013]
Metals and ions in Granulicella tundricola: Mn2+ (required) [Hajnal 2013]
KM in Granulicella tundricola: 10.3 mM for (R)-mandelonitrile (pH 4.5, 25°C) [Hajnal 2013]
kcat in Granulicella tundricola: 0.03 s-1 for (R)-mandelonitrile (pH 4.5, 25°C) [Hajnal 2013]
Specific activity in Granulicella tundricola: 1.74 µmol/min/mg (pH 6.0, 25°C) [Hajnal 2013]
Crystal structure in Granulicella tundricola: to 2.5 A resolution, Structure exhibits a cupin fold, and manganese is bound to three histidine and one glutamine residue [Hajnal 2013]
Names used in Granulicella tundricola: AciX9_0562 (locus name) [Hajnal 2013]; cupin 2 conserved barrel domain protein [Hajnal 2013]

References:
[Wajant 1995] Wajant, H.; Foerster, S.; Selmar, D.; Effenberger, F.; Pfizenmaier, K. Purification and characterization of a novel (R)-mandelonitrile lyase from the fern Phlebodium aureum (1995), Plant Physiol., 109, 1231-1238.
[Lin 1999] Lin, G.; Han, S.; Li, Z. Enzymic synthesis of (R)-cyanohydrins by three (R)-oxynitrilase sources in micro-aqueous organic medium (1999), Tetrahedron, 55, 3531-3540.
[Tuekel 2010] Tuekel, S.; Yildirim, D.; Alagoez, D.; Alptekin, O.; Yuecebilgi, G.; Bilgin, R. Partial purification and immobilization of a new (R)-hydroxynitrile lyase from seeds of Prunus pseudoarmeniaca (2010), J. Mol. Catal. B, 66, 161-165.
[Hajnal 2013] Hajnal, I.; Lyskowski, A.; Hanefeld, U.; Gruber, K.; Schwab, H.; Steiner, K. Biochemical and structural characterization of a novel bacterial manganese-dependent hydroxynitrile lyase (2013), FEBS J., 280, 5815-5828.
[Alagöz 2014] Alagöz, D.; Tükel, S.; Yildirim, D. Purification, immobilization and characterization of (R)-hydroxynitrile lyase from Prunus amygdalus turcomanica seeds and their applicability for synthesis of enantiopure cyanohydrins (2014), J. Mol. Catal. B, 101, 40-46.
[Isobe 2018] Isobe, K.; Kitagawa, A.; Kanamori, K.; Kashiwagi, N.; Matsui, D.; Yamaguchi, T.; Fuhshuku, K.I.; Semba, H.; Asano, Y. Characterization of a novel hydroxynitrile lyase from Nandina domestica Thunb (2018), Biosci. Biotechnol. Biochem., 82, 1760-1769 .
[Asif 2017a] Asif, M.; Bhalla, T.C. Hydroxynitrile lyase of wild apricot (Prunus armeniaca L.) purification, characterization and application in synthesis of enantiopure mandelonitrile (2017), Catal. Lett., 146, 1118-1127 .
[Asif 2017b] Asif, M.; Bhalla, T.C. Enantiopure synthesis of (R)-mandelonitrile Using Hydroxynitrile lyase of wild apricot (Prunus armeniaca L.) [ParsHNL] in aqueous/organic biphasic system (2017), Catal. Lett., 147, 1592-1597 .
[Lanfranchi 2018] Lanfranchi, E.; Grill, B.; Raghoebar, Z.; Van Pelt, S.; Sheldon, R.A.; Steiner, K.; Glieder, A.; Winkler, M. Production of hydroxynitrile Lyase from Davallia tyermannii (DtHNL) in Komagataella phaffii and its immobilization as a CLEA to generate a robust biocatalyst (2018), ChemBioChem, 19, 312-316 .
[Yao 2018] Yao, L.; Li, H.; Yang, J.; Li, C.; Shen, Y. Purification and characterization of a hydroxynitrile lyase from Amygdalus pedunculata Pall (2018), Int. J. Biol. Macromol., 118, 189-194 .
[Alagoz 2014] Alagoz, D.; Tükel, S.; Yildirim, D. Purification, immobilization and characterization of (R)-hydroxynitrile lyase from Prunus amygdalus turcomanica seeds and their applicability for synthesis of enantiopure cyanohydrins (2014), J. Mol. Catal. B, 101, 40-46 .
[Dadashipour 2015] Dadashipour, M.; Ishida, Y.; Yamamoto, K.; Asano, Y. Discovery and molecular and biocatalytic properties of hydroxynitrile lyase from an invasive millipede, Chamberlinius hualienensis (2015), Proc. Natl. Acad. Sci. USA, 112, 10605-10610 .
[Lanfranchi 2017] Lanfranchi, E.; Pavkov-Keller, T.; Koehler, E.M.; Diepold, M.; Steiner, K.; Darnhofer, B.; Hartler, J.; Van Den Bergh, T.; Joosten, H.J.; Gruber-Khadjawi, M.; Thallinger, G.G.; Birner-Gruenberger, R.; Gruber, K.; Winkler, M.; Glieder, A. Enzyme discovery beyond homology a unique hydroxynitrile lyase in the Bet v1 superfamily (2017), Sci. Rep., 7, 46738 .